Regulon: DMR_17410 regulon
Organism: Desulfovibrio magneticus RS-1
Source: RegPrecise 3
Regulator type: Transcription factor
Size: 3 genes in 2 operons
Method: comparative genomics reconstruction; positions are relative to the first gene's start codon
Biological process: Metabolite transport
Regulator family: GntR/Others
Regulator locus tag: DMR_17410
Regulog: DMR_17410 - Desulfovibrionales

Regulated operons:
- DMR_17420-DMR_17430. Site: AATCGGGCCTTCCGATG at -121 (score 5.3). Genes: DMR_17420: Molybdenum ABC transporter, periplasmic molybdenum-binding protein ModA (TC 3.A.1.8.1); DMR_17430: 4Fe-4S ferredoxin iron-sulfur binding domain protein.
- DMR_17410. Site: CATCGGAAGGCCCGATT at -123 (score 5.3). Genes: DMR_17410: Transcriptional regulator, GntR family.
